# ecl3

Organism: Schizosaccharomyces pombe
Source: Gene Ontology annotations (PomBase)

Repressed targets (1):
- tor2 (SPBC216.07c), TORC1 serine/threonine protein kinase Tor2: target of protein serine/threonine kinase inhibitor activity, orthology, during or as part of negative regulation of TORC1 signaling

Regulator gene: SPBC8E4.12c, protein Ecl3
